A KEGG ortholog group

## Functional classification
KEGG Orthology (KO) > Brite Hierarchies > Protein families: genetic information processing > Transcription machinery
Transcription machinery > Eukaryotic type > RNA polymerase II system > Mediator complex > Head

Name of this ortholog: mediator of RNA polymerase II transcription subunit 8, fungi type
KEGG ortholog K15130
Symbol: MED8

## Genes in model organisms
Saccharomyces cerevisiae (budding yeast): MED8
Schizosaccharomyces pombe (fission yeast): med8

## References
Moreno-Herrero F et al. Analysis by atomic force microscopy of Med8 binding to cis-acting regulatory elements of the SUC2 and HXK2 genes of saccharomyces cerevisiae. FEBS Lett 459:427-32 (1999) doi:10.1016/S0014-5793(99)01289-2
